# beta-carotene:acceptor oxidoreductase/methyltranferase (phi-ring forming)
KEGG reaction R07560

Equation
beta-Carotene + 4 Acceptor <=> Isorenieratene + 4 Reduced acceptor

Compounds
- Acceptor (C00028)
- Reduced acceptor (C00030)
- beta-Carotene (C02094, C40H56)
- Isorenieratene (C15943, C40H48)

Substrate-product pairs
- beta-Carotene / Isorenieratene (RC01901)

Enzymes
- carotenoid phi-ring synthase (EC 1.3.99.39)

Orthologs
- carotenoid phi-ring synthase / carotenoid chi-ring synthase (crtU, cruE, K09879)

Comment
- multi-step reaction
- see R07857 R07858
